HOXB4: innate immunity interactions
Curated in InnateDB. Organism: Homo sapiens.

EGR1 interacts with HOXB4 (physical association; HOXB4 dna). chromatin immunoprecipitation assay, lymphocyte, chronic myeloid leukemia cell line, PMID 20690147
HOXB4 interacts with CEBPD (physical association; HOXB4 dna). chromatin immunoprecipitation array, keratinocyte, breast, PMID 21072181
HOXB4 interacts with USF1 (transcriptional regulation; HOXB4 dna). electrophoretic mobility supershift assay, lymphocyte, chronic myeloid leukemia cell line, PMID 11085749
HOXB4 physically interacts with Crebbp (physical interaction). pull down, PMID 11585930
MITF interacts with HOXB4 (physical association; HOXB4 dna). electrophoretic mobility supershift assay, lymphocyte, chronic myeloid leukemia cell line, PMID 11085749
USF2 interacts with HOXB4 (physical association; HOXB4 dna). unspecified method, PMID 11085749; electrophoretic mobility supershift assay, lymphocyte, chronic myeloid leukemia cell line, PMID 11085749